Schematic oAB production pathway including the metabolic engineering targets investigated in this study (overexpression of aroGD146NtrpES40FG and deletion of trpDC and pheA)
Metabolic Engineering of Pseudomonas putida KT2440 to Produce Anthranilate from Glucose. Jannis Kuepper, et al. Front Microbiol. 2015;6:1310. PMC4656820, F1

Schematic oAB production pathway including the metabolic engineering targets investigated in this study (overexpression of aroGD146NtrpES40FG and deletion of trpDC and pheA). PEP, phosphoenolpyruvate; E4P, erythrose-4-phosphate; DAHP, 3-Deoxy-D-arabinoheptulosonate-7-phosphate.

Candidate Homo sapiens genes, from OCR of the figure and alias matching: PAEP
